MNXR204444: reaction in the MetaNetX namespace

Reaction: Clopidogrel Acyl-Beta-D-Glucuronide [side 1] = Clopidogrel Acyl-Beta-D-Glucuronide [side 2]
Mass and charge balanced. Transport between compartments.

The same reaction in each source database:
- VMH CLOBI_GLCt: Clopidogrel Acyl-Beta-D-Glucuronide [extracellular] => Clopidogrel Acyl-Beta-D-Glucuronide [cytosol]
- VMH CLOBI_GLCtex: Clopidogrel Acyl-Beta-D-Glucuronide [extracellular] => Clopidogrel Acyl-Beta-D-Glucuronide [periplasm]
